Pathway figure: Comparative analysis of NOTCH signaling pathway components in calcium-differentiated 8E6-iHFKs and GSI-treated C-HFKs by qRT-PCR
Paper: The Human Papillomavirus Type 8 E6 Protein Interferes with NOTCH Activation during Keratinocyte Differentiation. Jordan M. Meyers, et al. J Virol. 2013 Apr;87(8):4762-4767. PMC3624394, Fig 4
Text mining of the figure suggests these Homo sapiens genes: LFNG, MAML1, MAML2, MFNG, NUMB, HES1, EP300, SNW1, RFNG, DTX1, NOTCH1, HES5, DLL1, NOTCH2, HEY1, DLL3, HEY2, RBPJ, DLL4, HEYL, NOTCH3, NOTCH4, PTCRA, JAG1, NCOR2, JAG2, PSEN1, PSENEN, PSEN2, ADAM10, TLE1, HDAC1, NCSTN, ADAM17

Caption: Comparative analysis of NOTCH signaling pathway components in calcium-differentiated 8E6-iHFKs and GSI-treated C-HFKs by qRT-PCR. 8E6-iHFKs treated with DMSO and C-iHFKs treated with either DMSO or CpdE (2 μM) were grown for 6 days in calcium differentiation medium, and total RNA was collected and analyzed using the human NOTCH signaling pathway PCR array (SABiosciences). Genes corresponding to those identified in the KEGG NOTCH pathway are displayed, with relative mRNA levels compared to those for differentiated C-iHFKs treated with DMSO indicated using the color scheme shown at the bottom. Results represent averages from duplicate PCR arrays.
